MNXR198018: 1-O-feruloyl beta-glucose:betanin O-feruloyl transferase

Reaction: D-glucose (MNXM1364061) + lampranthin II (MNXM1371045) = Betanin (MNXM1371652) + 1-O-[(E)-feruloyl]-beta-D-glucose (MNXM13920)
Mass and charge balanced.
Compounds:
- D-glucose (MNXM1364061; chebi:4167), C6H12O6, charge 0, SMILES OC[C@H]1OC(O)[C@H](O)[C@@H](O)[C@@H]1O
- lampranthin II (MNXM1371045; seedM:cpd32664), C34H32N2O16, charge -2, SMILES COC1=CC(/C=C/C(=O)OC[C@H]2O[C@@H](OC3=CC4=C(C=C3O)/[N+](=C/CC3=CC(C(=O)[O-])=N[C@H](C(=O)[O-])C3)[C@@H](C(=O)[O-])C4)[C@H](O)[C@@H](O)[C@@H]2O)=CC=C1O
- Betanin (MNXM1371652; seedM:cpd05447), C24H24N2O13, charge -2, SMILES O=C([O-])C1=N[C@H](C(=O)[O-])CC(C/C=[N+]2/C3=CC(O)=C(O[C@@H]4O[C@H](CO)[C@@H](O)[C@H](O)[C@H]4O)C=C3C[C@H]2C(=O)[O-])=C1
- 1-O-[(E)-feruloyl]-beta-D-glucose (MNXM13920; chebi:81321), C16H20O9, charge 0, SMILES COC1=CC(/C=C/C(=O)O[C@@H]2O[C@H](CO)[C@@H](O)[C@H](O)[C@H]2O)=CC=C1O

The same reaction in each source database:
- ModelSEED rxn46017 (1-O-feruloyl beta-glucose:betanin O-feruloyl transferase): Betanin + 1-Feruloyl-D-glucose = D-Glucose + lampranthin II
